Events in order:
1. Molecular initiating event: Induced dysregulation of ACE2 [molecular level]
2. Key event: Increase plasma Ang II [tissue level]
3. Key event: Increased Ang II type 1 receptor (AT1R) [tissue level]
4. Key event: Increase, Reactive oxygen species [cellular level]
5. Key event: Increase, Extracellular matrix deposition [tissue level]
6. Adverse outcome: Increase, Liver fibrosis [organ level]

Causal links:
- Induced dysregulation of ACE2 -> Increase plasma Ang II (adjacent, evidence high, quantitative understanding high)
- Increase plasma Ang II -> Increased Ang II type 1 receptor (AT1R) (adjacent, evidence high, quantitative understanding high)
- Increased Ang II type 1 receptor (AT1R) -> Increase, Reactive oxygen species (adjacent, evidence moderate, quantitative understanding moderate)
- Increase, Reactive oxygen species -> Increase, Extracellular matrix deposition (adjacent, evidence moderate, quantitative understanding moderate)
- Increase, Extracellular matrix deposition -> Increase, Liver fibrosis (adjacent, evidence moderate)

Name: Inhibition of Angiotensin-converting enzyme 2 leading to liver fibrosis
Adverse outcome pathway 383, AOP-Wiki. Short name: ACE2 inhibition, liver fibrosis
OECD status: Under Development

Regulatory relevance (Increase, Liver fibrosis):
From the OECD - GUIDANCE DOCUMENT ON DEVELOPING AND ASSESSING ADVERSE OUTCOME PATHWAYS - Series on Testing and Assessment 18: "...an adverse effect that is of regulatory interest (e.g. repeated dose liver fibrosis)"

References:
Liver‐Targeted Angiotensin Converting Enzyme 2 Therapy Inhibits Chronic Biliary Fibrosis in Multiple Drug‐Resistant Gene 2‐Knockout Mice https://doi.org/10.1002/hep4.1434